Purpurin-based metalloimmunostimulants amplify ROS and modulate the STING/TNFA axis to augment melanoma immunotherapy
PMC12887887

Text mining of the figure suggests these Homo sapiens genes: NPS, CEBPB, IL6, TBK1, CGAS, HMGB1
